# CopR regulon

Organism: Lactobacillus fermentum IFO 3956
Source: RegPrecise 3
Regulator type: Transcription factor
Regulation mode: repressor
Size: 4 genes in 2 operons
Method: comparative genomics reconstruction; positions are relative to the first gene's start codon

Regulated operons:
- copA2-copA3-copA. Sites: TCGTTGACAATTGTAAACGG at -80 (score 4.9); AGATTTACAGTTGTAAACGA at -35 (score 5.7). Genes: copA2 (LAF_0138): Copper-exporting ATPase (EC 3.6.3.4); copA3 (LAF_0139): Copper-exporting ATPase (EC 3.6.3.4); copA (LAF_0140): Copper-translocating P-type ATPase (EC 3.6.3.4).
- copR. Site: ACGGGTACACTTGTAAACTG at -42 (score 4.6). Genes: copR (LAF_1037): Copper transport transcriptional regulator CopR, CopY family.

Biological process: Copper homeostasis
Effector: Copper ion, (Cu2+)
Regulator family: CopY
Regulator locus tag: LAF_1037
Regulog: CopR - Lactobacillaceae
